Pathway figure: Cell signaling pathway regulated by MUC15
Paper: Promotion of tumor progression and cancer stemness by MUC15 in thyroid cancer via the GPCR/ERK and integrin-FAK signaling pathways. Cheolwon Choi, et al. Oncogenesis. 2018 Nov;7(11):85. PMC6232104, Fig. 7

Caption: Over-expression of MUC15 activate MEK-ERK pathway dependent on integrin-FAK and GPCR-cAMP pathway thereby promote cancer stemness and metastasis. Interestingly, cAMP signaling affects ERK activation independent on Raf-MEK signaling pathway driven by MUC15 over-expression
